TPP biosynthetic pathway in C
Thiamine biosynthesis in algae is regulated by riboswitches. Martin T. Croft, et al. Proc Natl Acad Sci U S A. 2007 Dec 26;104(52):20770-20775. PMC2410077, F1

TPP biosynthetic pathway in C. reinhardtii. As in all organisms, TMP is generated from the condensation of 5-hydroxyethyl-4-methylthiazole phosphate and 4-amino-5-hydroxymethyl-2-methylpyrimidine pyrophosphate by the action of TMP synthase (THIE). In C. reinhardtii, THI4 catalyses the first committed step in the formation of the thiazole moiety from NAD+, glycine, and an unknown sulfur donor. The pyrimidine moiety is synthesized from aminoimidazole ribonucleotide, an intermediate in histidine and purine biosynthesis, via the action of THIC and THID. In C. reinhardtii, THID and THIE enzyme activities are found in a single, bifunctional enzyme. To generate the active cofactor, TPP, TMP is first dephosphorylated by an unknown phosphatase, and then subsequently pyrophosphorylated by thiamine pyrophosphokinase (TPK).
